SBML model, repository sybila/bn-ck-analysis: CD4+ T Cell Differentiation and Plasticity

Publication: PMID 26090929

CD4+ T cells orchestrate the adaptive immune response in vertebrates. While both experimental and modeling work has been conducted to understand the molecular genetic mechanisms involved in CD4+ T cell responses and fate attainment, the dynamic role of intrinsic (produced by CD4+ T lymphocytes) versus extrinsic (produced by other cells) components remains unclear, and the mechanistic and dynamic understanding of the plastic responses of these cells remains incomplete. In this work, we studied a regulatory network for the core transcription factors involved in CD4+ T cell-fate attainment. We first show that this core is not sufficient to recover common CD4+ T phenotypes. We thus postulate a minimal Boolean regulatory network model derived from a larger and more comprehensive network that is based on experimental data. The minimal network integrates transcriptional regulation, signaling pathways and the micro-environment. This network model recovers reported configurations of most of the characterized cell types (Th0, Th1, Th2, Th17, Tfh, Th9, iTreg, and Foxp3-independent T regulatory cells). This transcriptional-signaling regulatory network is robust and recovers mutant configurations that have been reported experimentally. Additionally, this model recovers many of the plasticity patterns documented for different T CD4+ cell types, as summarized in a cell-fate map. We tested the effects of various micro-environments and transient perturbations on such transitions among CD4+ T cell types. Interestingly, most cell-fate transitions were induced by transient activations, with the opposite behavior associated with transient inhibitions. Finally, we used a novel methodology was used to establish that T-bet, TGF-β and suppressors of cytokine signaling proteins are keys to recovering observed CD4+ T cell plastic responses. In conclusion, the observed CD4+ T cell-types and transition patterns emerge from the feedback between the intrinsic or intracellular regulatory core and the micro-environment. We discuss the broader use of this approach for other plastic systems and possible therapeutic interventions.

Compartments: extracellular; cytosol

Species
- IFNGe [extracellular]: symbol S_3; fixed. Name: Interferon gamma - environmental Gene Name: IFNG UNIPROT ID: P01579 Gene ID: 3458
- IL4e [extracellular]: symbol S_5; fixed. Name: Interleukin-4 - environmental Gene Name: IL4 UNIPROT ID: P05112 Gene ID: 3565
- IL2e [extracellular]: symbol S_7; fixed. Name: Interleukin-2 - environmental Gene Name: IL2 UNIPROT ID: P60568 Gene ID: 3558
- TGFBe [extracellular]: symbol S_8; fixed. Name: Transforming growth factor beta-1 - environmental Gene Name: TGFB1 UNIPROT ID: P01137 Gene ID: 7040
- IL21e [extracellular]: symbol S_9; fixed. Name: Interleukin-21 - environmental Gene Name: IL21 UNIPROT ID: Q9HBE4 Gene ID: 59067
- IL10e [extracellular]: symbol S_16; fixed. Name: Interleukin-10 - environmental Gene Name: IL10 UNIPROT ID: P22301 Gene ID: 3586
- TBET [cytosol]: symbol S_1; initial 0; levels 0-1. Name: T-box transcription factor TBX21 Gene Name: TBX21 UNIPROT ID: Q9UL17 Gene ID: 30009
- FOXP3 [cytosol]: symbol S_2; initial 0; levels 0-1. Name: Forkhead box protein P3 Gene Name: FOXP3 UNIPROT ID: Q9BZS1 Gene ID: 50943
- RORGT [cytosol]: symbol S_4; initial 0; levels 0-1. Name: Nuclear receptor ROR-gamma Gene Name: RORC UNIPROT ID: P51449 Gene ID: 6097
- IL9 [cytosol]: symbol S_6; initial 0; levels 0-1. Name: Interleukin-9 Gene Name: IL9 UNIPROT ID: P15248 Gene ID: 3578
- IL4 [cytosol]: symbol S_10; initial 0; levels 0-1. Name: Interleukin-4 Gene Name: IL4 UNIPROT ID: P05112 Gene ID: 3565
- IL10 [cytosol]: symbol S_11; initial 0; levels 0-1. Name: Interleukin-10 Gene Name: IL10 UNIPROT ID: P22301 Gene ID: 3586
- IL21 [cytosol]: symbol S_12; initial 0; levels 0-1. Name: Interleukin-21 Gene Name: IL21 UNIPROT ID: Q9HBE4 Gene ID: 59067
- TGFB [cytosol]: symbol S_13; initial 0; levels 0-1. Name: Transforming growth factor beta-1 Gene Name: TGFB1 UNIPROT ID: P01137 Gene ID: 7040
- GATA3 [cytosol]: symbol S_14; initial 0; levels 0-1. Name: Trans-acting T-cell-specific transcription factor GATA-3 Gene Name: GATA3 UNIPROT ID: P23771 Gene ID: 2625
- IFNG [cytosol]: symbol S_15; initial 0; levels 0-1. Name: Interferon gamma Gene Name: IFNG UNIPROT ID: P01579 Gene ID: 3458
- IL2 [cytosol]: symbol S_17; initial 0; levels 0-1. Name: Interleukin-2 Gene Name: IL2 UNIPROT ID: P60568 Gene ID: 3558
- BCL6 [cytosol]: symbol S_18; initial 0; levels 0-1. Name: B-cell lymphoma 6 protein Gene Name: BCL6 UNIPROT ID: P41182 Gene ID: 604

Logical rules
- TBET [cytosol]: level 1 if S_15 = 1 and not (S_10 = 1 or S_14 = 1 or S_6 = 1 or S_18 = 1 or S_12 = 1) or S_1 = 1 and not (S_10 = 1 or S_14 = 1 or S_6 = 1 or S_18 = 1 or S_12 = 1); otherwise 0
   inputs: IFNG [cytosol] (activates), IL9 [cytosol] (inhibits), IL21 [cytosol] (inhibits), TBET [cytosol] (activates), BCL6 [cytosol] (inhibits), IL4 [cytosol] (inhibits), GATA3 [cytosol] (inhibits)
   TBET and IFNG activate TBET. BCL6, GATA3, IL21, IL4, and IL9 are inhibitors of TBET which express dominance over IFNG and TBET.
- FOXP3 [cytosol]: level 1 if S_17 = 1 and (S_13 = 1 or S_2 = 1) and not (S_12 = 1 or S_4 = 1); otherwise 0
   inputs: IL21 [cytosol] (inhibits), RORGT [cytosol] (inhibits), IL2 [cytosol] (activates), TGFB [cytosol] (activates), FOXP3 [cytosol] (activates)
   IL2 activates FOXP3 in conjunction with either FOXP3 or TGFB. IL21 and RORGT inhibit FOXP3 and express dominance over IL2.
- RORGT [cytosol]: level 1 if S_12 = 1 and S_13 = 1 and not (S_18 = 1 or S_14 = 1 or S_1 = 1 or S_2 = 1); otherwise 0
   inputs: TBET [cytosol] (inhibits), IL21 [cytosol] (activates), BCL6 [cytosol] (inhibits), GATA3 [cytosol] (inhibits), TGFB [cytosol] (activates), FOXP3 [cytosol] (inhibits)
   IL21 activates RORGT in conjunction with TGFB. BCL6, FOXP3, GATA3, and TBET are inhibitors of RORGT which express dominance over IL21.
- IL9 [cytosol]: level 1 if S_10 = 1 and (S_13 = 1 or S_17 = 1 and S_11 = 1) and not (S_15 = 1 or S_12 = 1); otherwise 0
   inputs: IFNG [cytosol] (inhibits), IL21 [cytosol] (inhibits), IL4 [cytosol] (activates), IL2 [cytosol] (activates), IL10 [cytosol] (activates), TGFB [cytosol] (activates)
   IL4 activates IL9 in the presence of TGFB, or in conjunction with either IL10 or IL2. IFNG and IL21 are inhibitors of IL9 which express dominance over IL4.
- IL4 [cytosol]: level 1 if S_14 = 1 and (S_10 = 1 or S_17 = 1) and not (S_1 = 1 or S_15 = 1 or S_12 = 1) or S_5 = 1 and not (S_15 = 1 or S_12 = 1); otherwise 0
   inputs: IFNG [cytosol] (inhibits), IL4e [extracellular] (activates), TBET [cytosol] (inhibits), IL21 [cytosol] (inhibits), IL4 [cytosol] (activates), IL2 [cytosol] (activates), GATA3 [cytosol] (activates)
   IL4e activates IL4. GATA3 is a positive regulator of IL4 which acts in conjunction with either IL2 or IL4. IFNG and IL21 are inhibitors of IL4 which express dominance over IL4e and GATA3. TBET is a negative regulator of IL4 which is dominant over GATA3.
- IL10 [cytosol]: level 1 if S_16 = 1 or S_11 = 1 and (S_15 = 1 or S_12 = 1 or S_14 = 1 or S_13 = 1); otherwise 0
   inputs: IFNG [cytosol] (activates), IL21 [cytosol] (activates), IL10e [extracellular] (activates), IL10 [cytosol] (activates), GATA3 [cytosol] (activates), TGFB [cytosol] (activates)
   IL10 activates itself in conjunction with either GATA3, IFNG, IL21, or TGFB. IL10e also activates IL10.
- IL21 [cytosol]: level 1 if S_4 = 1 and not (S_15 = 1 or S_11 = 1 or S_17 = 1 or S_10 = 1 or S_6 = 1) or S_12 = 1 and not (S_15 = 1 or S_11 = 1 or S_17 = 1 or S_10 = 1 or S_6 = 1) or S_9 = 1 and not (S_15 = 1 or S_11 = 1 or S_17 = 1 or S_10 = 1 or S_6 = 1) or S_18 = 1 and not (S_15 = 1 or S_11 = 1 or S_17 = 1 or S_10 = 1 or S_6 = 1); otherwise 0
   inputs: IFNG [cytosol] (inhibits), IL21 [cytosol] (activates), IL9 [cytosol] (inhibits), IL21e [extracellular] (activates), BCL6 [cytosol] (activates), RORGT [cytosol] (activates), IL4 [cytosol] (inhibits), IL2 [cytosol] (inhibits), IL10 [cytosol] (inhibits)
   RORGT, BCL6, IL21, and IL21e are positive regulators of IL21. IL4, IL9, IL2, IL10, and IFNG are negative regulators of IL21 that express dominance over BCL6, RORGT, IL21, and IL21e.
- TGFB [cytosol]: level 1 if S_2 = 1 and not (S_12 = 1) or S_8 = 1 or S_13 = 1 and not (S_12 = 1); otherwise 0
   inputs: IL21 [cytosol] (inhibits), TGFBe [extracellular] (activates), TGFB [cytosol] (activates), FOXP3 [cytosol] (activates)
   FOXP3, TGFB, and TGFBe all activate TGFB. IL21 is a negative regulator of TGFB which expresses dominance over FOXP3 and TGFB.
- GATA3 [cytosol]: level 1 if S_10 = 1 and S_17 = 1 and not (S_13 = 1 or S_1 = 1 or S_12 = 1 or S_15 = 1 or S_18 = 1) or S_14 = 1 and not (S_13 = 1 or S_1 = 1 or S_12 = 1 or S_15 = 1 or S_18 = 1); otherwise 0
   inputs: IFNG [cytosol] (inhibits), TBET [cytosol] (inhibits), IL21 [cytosol] (inhibits), BCL6 [cytosol] (inhibits), IL4 [cytosol] (activates), IL2 [cytosol] (activates), TGFB [cytosol] (inhibits), GATA3 [cytosol] (activates)
   GATA3 activates itself. IL2 is a positive regulator of GATA3 which acts in conjunction with IL4. BCL6, IFNG, IL21, TBET, and TGFB are all inhibitors of GATA3 which express dominance over GATA3 and IL4.
- IFNG [cytosol]: level 1 if S_15 = 1 and not (S_18 = 1 or S_6 = 1 or S_13 = 1 or S_12 = 1 or S_11 = 1 or S_10 = 1 or S_14 = 1) or S_3 = 1 and not (S_6 = 1 or S_12 = 1 or S_11 = 1 or S_10 = 1) or S_1 = 1 and not (S_18 = 1 or S_6 = 1 or S_13 = 1 or S_12 = 1 or S_11 = 1 or S_10 = 1 or S_14 = 1); otherwise 0
   inputs: IFNG [cytosol] (activates), IL9 [cytosol] (inhibits), IL21 [cytosol] (inhibits), TBET [cytosol] (activates), BCL6 [cytosol] (inhibits), IL4 [cytosol] (inhibits), IL10 [cytosol] (inhibits), TGFB [cytosol] (inhibits), GATA3 [cytosol] (inhibits), IFNGe [extracellular] (activates)
   TBET, IFNG, and IFNGe activate IFNG. TGFB, BCL6, and GATA3 are inhibitors of IFNG which express dominance over IFNG and TBET. IL10, IL21, IL4, and IL9 are negative regulators of IFNG which express dominance over IFNG, IFNGe, and TBET.
- IL2 [cytosol]: level 1 if S_7 = 1 and not (S_12 = 1 or S_15 = 1 or S_11 = 1) or S_17 = 1 and not (S_12 = 1 or S_15 = 1 or S_11 = 1 or S_2 = 1); otherwise 0
   inputs: IFNG [cytosol] (inhibits), IL21 [cytosol] (inhibits), IL2e [extracellular] (activates), IL2 [cytosol] (activates), IL10 [cytosol] (inhibits), FOXP3 [cytosol] (inhibits)
   IL2 and IL2e are both positive regulators of IL2. IL21, IL10, and IFNG inhibit IL2 and express dominance over IL2 and IL2e. FOXP3 is a negative regulator of IL2 which also is dominant over IL2.
- BCL6 [cytosol]: level 1 if S_12 = 1 and not (S_1 = 1 or S_17 = 1 or S_13 = 1); otherwise 0
   inputs: TBET [cytosol] (inhibits), IL21 [cytosol] (activates), IL2 [cytosol] (inhibits), TGFB [cytosol] (inhibits)
   IL21 activates BCL6. IL2, TBET, and TGFB are negative regulators of BCL6 that express dominance over IL21.